Target: DOCK7
Organism: Homo sapiens
Identifier: Q96N67
Protein name: Dedicator of cytokinesis protein 7

Regulation collected from pathway and interaction resources:
1. ERBB2 (Receptor tyrosine-protein kinase erbB-2) activates DOCK7 [PhosphoSite, SIGNOR, Wang, iPTMnet; PMID 18426980, 27018747]
2. ATM (Serine-protein kinase ATM) acts on DOCK7 [SPIKE; PMID 17525332]
3. NBEAL2 (Neurobeachin-like protein 2) activates DOCK7 [IntAct, SIGNOR; PMID 29187380]
4. Signalling regulators without a cited paper, each activates DOCK7: ERBB3, NRG1 [Wang]
5. AR (Androgen receptor) regulates transcription of DOCK7 [HTRIdb; PMID 20610535]
6. FOXP3 (Forkhead box protein P3) regulates transcription of DOCK7 [HTRIdb; PMID 20554955]
7. hsa-miR-21 targets the mRNA of DOCK7 [miRTarBase; PMID 22158624]
8. Phosphorylation at Tyr1257 by ERBB2 [PhosphoSite, SIGNOR; PMID 18426980]
9. Binding partners, no direction known: LRCH1 [HINT, IntAct; PMID 24255178, 29467281, 33961781, 35271311]; LRCH3 [HINT, IntAct; PMID 24255178, 29467281, 33961781, 35271311]; YWHAG [DOMINO, HINT, HPRD, IntAct, SPIKE; PMID 15324660, 35271311, 36931259]

Intercellular roles and location: intracellular, transmembrane